Reaction: Dodecanoate + Sphingosine <-> H2O + N-Dodecanoylsphingosine (SABIO-RK)

Homo sapiens: ceramidase (EC 3.5.1.23).
  N-Dodecanoylsphingosine + H2O => Sphingosine + Dodecanoate; rate law Michaelis-Menten; pH 4.2, 37 °C; Km(N-Dodecanoylsphingosine) 0.000149 M, concentration(N-Dodecanoylsphingosine) 1e-05 to 0.0002 M, Vmax 3.778e-08 mol s^-1 g^-1
  H2O + N-Dodecanoylsphingosine => Sphingosine + Dodecanoate; rate law Michaelis-Menten; recombinant; pH 9, 37 °C; concentration(Ca2+) 0.001 M, Vmax/Km(N-Dodecanoylsphingosine) 1.333e-06 ± 3.333e-07 l g^-1 s^-1, Vmax 1.778e-10 ± 2.567e-11 mol s^-1 g^-1, concentration(N-Dodecanoylsphingosine) 2.5e-05 to 0.0005 M, Km(N-Dodecanoylsphingosine) 0.0001338 ± 1.788e-05 M
  H2O + N-Dodecanoylsphingosine => Dodecanoate + Sphingosine; rate law Michaelis-Menten; recombinant; pH 4.5, 37 °C; concentration(N-Dodecanoylsphingosine) 0 to 0.0001 M, Km(N-Dodecanoylsphingosine) 0.0004132 M, Vmax 5.556e-07 mol s^-1 g^-1
Homo sapiens: ceramidase (EC 3.5.1.23), ASAH1 (Q13510). Source: The reverse activity of human acid ceramidase (PMID 12764132).
  Sphingosine + Dodecanoate => H2O + N-Dodecanoylsphingosine; rate law Michaelis-Menten; recombinant; pH 6, 37 °C; concentration(Dodecanoate) 0.0002 M, concentration(Sphingosine) 0 to 0.0002 M, Km(Sphingosine) 2.375e-05 M, Vmax 5.786e-08 mol s^-1 g^-1
  Dodecanoate + Sphingosine => N-Dodecanoylsphingosine + H2O; rate law Michaelis-Menten; recombinant; pH 6, 37 °C; concentration(Dodecanoate) 0 to 0.0002 M, Km(Dodecanoate) 7.376e-05 M, concentration(Sphingosine) 0.0002 M, Vmax 6.458e-08 mol s^-1 g^-1
Homo sapiens: ceramidase (EC 3.5.1.23), ASAH1 (Q13510). Source: Purification and characterization of recombinant, human acid ceramidase. Catalytic reactions and interactions with acid sphingomyelinase (PMID 12815059).
  H2O + N-Dodecanoylsphingosine => Sphingosine + Dodecanoate; rate law Michaelis-Menten; recombinant; pH 4.5, 37 °C; Km(N-Dodecanoylsphingosine) 0.000389 M, Vmax 7.716e-06 mol s^-1 g^-1, concentration(N-Dodecanoylsphingosine) 0 to 0.0001 M